Candidate Homo sapiens genes, from OCR of the figure and alias matching: SHH, AXIN2, SMO, CTNNB1, TNKS2, APC, EZH2, RBP2, LRP6, KRAS, BRAF

Caption: Illustration of autocrine and paracrine signaling pathways in colorectal cancer. Diagram shows how numerous oncogenic signaling pathways, including Wnt, PDGF, c-MET, and KRAS, converge to effect epigenomes that facilitate pro-neoplastic (“dedifferentiation”) gene transcription. Possible points of epigenetic interventions, potentially reversing dedifferentiating epigenomes, are shown. For example activation of epithelial-to-mesenchymal transcription factors (e.g., Twist) leads to whole-genome chromatin remodeling and phenotypic plasticity, which can be inhibited or reversed.
Paper: The Epigenomics of Embryonic Pathway Signaling in Colorectal Cancer. Curt Balch, et al. Front Pharmacol. 2017;8:267. PMC5437112, F1
Pathway figure: Illustration of autocrine and paracrine signaling pathways in colorectal cancer
